Organism: Escherichia coli (strain UTI89 / UPEC)

Sub-pathway: lipid IV(A) from (3R)-3-hydroxytetradecanoyl-[acyl-carrier-protein] and UDP-N-acetyl-alpha-D-glucosamine
Step 1 of 6: Acyl-[acyl-carrier-protein]--UDP-N-acetylglucosamine O-acyltransferase, gene lpxA (UTI89_C0196), UniProt Q1RG08, EC 2.3.1.129
  a (3R)-hydroxyacyl-[ACP] + UDP-N-acetyl-alpha-D-glucosamine = a UDP-3-O-[(3R)-3-hydroxyacyl]-N-acetyl-alpha-D-glucosamine + holo-[ACP] [RHEA:67812]
  Location: Cytoplasm
  Function: Involved in the biosynthesis of lipid A, a phosphorylated glycolipid that anchors the lipopolysaccharide to the outer membrane of the cell.
  Evidence for the pathway: by sequence model
Step 2 of 6: UDP-3-O-acyl-N-acetylglucosamine deacetylase, gene lpxC (UTI89_C0105), UniProt Q1RG99, EC 3.5.1.108
  a UDP-3-O-[(3R)-3-hydroxyacyl]-N-acetyl-alpha-D-glucosamine + H2O = a UDP-3-O-[(3R)-3-hydroxyacyl]-alpha-D-glucosamine + acetate [RHEA:67816]
  Cofactors: Zn(2+)
  Evidence for the pathway: by sequence model
Step 3 of 6: UDP-3-O-(3-hydroxymyristoyl)glucosamine N-acyltransferase, gene lpxD (UTI89_C0194), UniProt Q1RG10, EC 2.3.1.191
  a UDP-3-O-[(3R)-3-hydroxyacyl]-alpha-D-glucosamine + a (3R)-hydroxyacyl-[ACP] = a UDP-2-N,3-O-bis[(3R)-3-hydroxyacyl]-alpha-D-glucosamine + holo-[ACP] + H(+) [RHEA:53836]
  UDP-3-O-[(3R)-3-hydroxytetradecanoyl]-alpha-D-glucosamine + (3R)-hydroxytetradecanoyl-[ACP] = UDP-2-N,3-O-bis[(3R)-3-hydroxytetradecanoyl]-alpha-D-glucosamine + holo-[ACP] + H(+) [RHEA:17817]
  Function: Catalyzes the N-acylation of UDP-3-O-(hydroxytetradecanoyl)glucosamine using 3-hydroxytetradecanoyl-ACP as the acyl donor. Is involved in the biosynthesis of lipid A, a phosphorylated glycolipid that anchors the lipopolysaccharide to the outer membrane of the cell.
  Evidence for the pathway: by sequence model
Step 4 of 6: UDP-2,3-diacylglucosamine hydrolase, gene lpxH (UTI89_C0553), UniProt Q1RF10, EC 3.6.1.54
  UDP-2-N,3-O-bis[(3R)-3-hydroxytetradecanoyl]-alpha-D-glucosamine + H2O = 2-N,3-O-bis[(3R)-3-hydroxytetradecanoyl]-alpha-D-glucosaminyl 1-phosphate + UMP + 2 H(+) [RHEA:25213]
  Cofactors: Mn(2+)
  Location: Cell inner membrane; Peripheral membrane protein; Cytoplasmic side
  Function: Hydrolyzes the pyrophosphate bond of UDP-2,3-diacylglucosamine to yield 2,3-diacylglucosamine 1-phosphate (lipid X) and UMP by catalyzing the attack of water at the alpha-P atom. Involved in the biosynthesis of lipid A, a phosphorylated glycolipid that anchors the lipopolysaccharide to the outer membrane of the cell.
  Evidence for the pathway: by sequence model
Step 5 of 6: Lipid-A-disaccharide synthase, gene lpxB (UTI89_C0197), UniProt Q1RG07, EC 2.4.1.182
  2-N,3-O-bis[(3R)-3-hydroxytetradecanoyl]-alpha-D-glucosaminyl 1-phosphate + UDP-2-N,3-O-bis[(3R)-3-hydroxytetradecanoyl]-alpha-D-glucosamine = lipid A disaccharide (E. coli) + UDP + H(+) [RHEA:22668]
  a lipid X + a UDP-2-N,3-O-bis[(3R)-3-hydroxyacyl]-alpha-D-glucosamine = a lipid A disaccharide + UDP + H(+) [RHEA:67828]
  Function: Condensation of UDP-2,3-diacylglucosamine and 2,3-diacylglucosamine-1-phosphate to form lipid A disaccharide, a precursor of lipid A, a phosphorylated glycolipid that anchors the lipopolysaccharide to the outer membrane of the cell.
  Evidence for the pathway: by sequence model
Step 6 of 6: Tetraacyldisaccharide 4'-kinase, gene lpxK (UTI89_C0986), UniProt Q1RDU3, EC 2.7.1.130
  a lipid A disaccharide + ATP = a lipid IVA + ADP + H(+) [RHEA:67840]
  Evidence for the pathway: by sequence model

Pathway: lipid IV(A) biosynthesis (glycolipid biosynthesis) in Escherichia coli (strain UTI89 / UPEC).
